# Bacillus phage helicase DnaB-like
KEGG ortholog K26878
